Reaction: 2 S-adenosyl-L-homocysteine (MNXM1102167) + 2 H(+) (MNXM1) + N,N-dimethylglycine (MNXM464) = 2 S-adenosyl-L-methionine (MNXM1363767) + glycine (MNXM29)
Mass and charge balanced.
Compounds:
- S-adenosyl-L-homocysteine (MNXM1102167; chebi:57856), C14H20N6O5S, charge 0, SMILES NC1=NC=NC2=C1N=CN2[C@@H]1O[C@H](CSCC[C@H]([NH3+])C(=O)[O-])[C@@H](O)[C@H]1O
- H(+) (MNXM1; mnx:PROTON), H, charge 1, SMILES [H+]
- N,N-dimethylglycine (MNXM464; chebi:58251), C4H9NO2, charge 0, SMILES C[NH+](C)CC(=O)[O-]
- S-adenosyl-L-methionine (MNXM1363767; chebi:59789), C15H23N6O5S, charge 1, SMILES C[S+](CC[C@H]([NH3+])C(=O)[O-])C[C@H]1O[C@@H](N2C=NC3=C2N=CN=C3N)[C@H](O)[C@@H]1O
- glycine (MNXM29; chebi:57305), C2H5NO2, charge 0, SMILES [NH3+]CC(=O)[O-]

The same reaction in each source database:
- KEGG: 2 S-Adenosyl-L-methionine + Glycine <=> 2 S-Adenosyl-L-homocysteine + N,N-Dimethylglycine
- MetaCyc: 2 S-adenosyl-L-methionine + glycine => 2 S-adenosyl-L-homocysteine + N,N-dimethylglycine + 2 H+
- Rhea: glycine + 2 S-adenosyl-L-methionine = N,N-dimethylglycine + 2 S-adenosyl-L-homocysteine + 2 H(+)
- ModelSEED: 2 S-Adenosyl-L-methionine + Glycine = 2 S-Adenosyl-homocysteine + 2 H+ + Dimethylglycine

Names: S-adenosyl-L-methionine:glycine N-methyltransferase [N,N-dimethylglycine-forming]; glycine/sarcosine N-methyltransferase; RXN-13404.c
EC numbers: 2.1.1.156 (glycine/sarcosine N-methyltransferase)
Source identifiers: KEGG R10060, MetaCyc RXN-13404, Rhea 32463, ModelSEED rxn23648
MetaNetX MNXR113443
